Pathway figure: Calcimimetics in Treating Bone and Mineral Disorders Related to Chronic Kidney Disease
Paper: Role of Calcimimetics in Treating Bone and Mineral Disorders Related to Chronic Kidney Disease. Yi-Chou Hou, et al. Pharmaceuticals (Basel). 2022 Aug;15(8):952. PMC9415417, F2
Text mining of the figure suggests these Homo sapiens genes: CASR, WNT10B, BAX, MTOR, NFATC1
Text mining of the figure suggests these Mus musculus genes: Casr, Wnt10b, Bax, It, Mtor, Nfatc1

Caption: Molecular mechanism of CaMs on osteoclasts in CKD. Osteoblast and osteoclast proliferation, differentiation, and apoptosis are influenced by local extracellular calcium concentrations. The activation of the RANK/RANKL signal from osteoblasts modulates osteoclastogenesis. The signal induces the elevation of endoplasmic reticulum stress (ER stress), which activates the cAMP response element-binding protein (CREB) phosphorylation. The downstream transcription of the nuclear factor of activated T cells, cytoplasmic (NFATc1) activates osteoclastogenesis. On the other hand, ER stress also activates the autophagy process to maintain osteoclast viability. RANK/RANKL also inhibits osteoclast apoptosis. CaMs induce the release of Wnt-10b from osteoclasts and inhibit the autophagy vial, activating the Akt/mTOR pathway. In this manner, CaMs increase bone formation, along with the apoptosis of the osteoclast.
